Reaction: CYP102A5 + N-Lauroylglycine <-> Enzyme-ligand complex (SABIO-RK)

Bacillus cereus: unspecific monooxygenase (EC 1.14.14.1), CYP102A5 (Q81BF4). Source: Cloning, expression and characterization of a fast self-sufficient P450: CYP102A5 from Bacillus cereus (PMID 17945181).
  N-Lauroylglycine + CYP102A5 => Enzyme-ligand complex